yyaN to yyaL operon
Bacillus subtilis 168, SubtiWiki

Genes in order:
1. yyaN (BSU_40800): unknown
2. yyaM (BSU_40810): unknown
3. yyaL (BSU_40820): unknown
